SynGO synapse annotation of Ube2i
Organism: Mus musculus
Type: Gene Ontology causal activity model
Rationale: "With the development of the TAT-Ubc9 transduction enzymes, we were able to investigate this issue by specifically inhibiting SUMOylation in acute hippocampal slices and observing the effects on LTP. When TAT-Ubc9(DN) (100 nM) was perfused onto slices for 1 hour prior to induction, LTP was significantly reduced compared to interleaved vehicle, TAT-Ubc9 or TAT-GFP controls (Fig. 2a, 2b). Baseline transmission was not altered during the TAT protein perfusions, and input-output curves were not affected by TAT-Ubc9 or TAT-Ubc9(DN) (Fig. 2c). In addition, we performed whole cell patch clamp experiments to investigate potential effects of SUMO inhibition on glutamate receptors known to underlie LTP. However, current-voltage curves for neither AMPA receptors nor NMDA receptors were altered by TAT-Ubc9(DN) (Fig. S2c, S2d). The effects of acute SUMOylation inhibition appear to be specific for long-term synaptic plasticity and do not impact basal transmission. ... While long-term synaptic plasticity in the form of LTP was significantly impaired by SUMO inhibition/deconjugation, we also investigated a form of short-term synaptic plasticity, paired-pulse facilitation (PPF), that is thought to be expressed presynaptically. TAT-Ubc9(DN) did not significantly affect PPF at any of the inter-stimulus intervals examined (Fig. 2f).". Experimental description: M&M: "Tg257638 or C57BL/6J mouse colonies were housed at Columbia University and maintained on a 12-hour light/dark cycle." "TAT-Ubc9 and TAT-Ubc9(DN) constructs were made by subcloning murine Ubc9 or Ubc9(C93S) (gifts from Dr. Olli Jänne, U. of Helsinki, Finland) into a TAT-HA-6xHis vector (gift from Dr. Steven Dowdy, U. of California, San Diego). The TAT-GFP construct was made by sub-cloning GFP from the pEGFP-1 plasmid (Clontech) into the TAT vector. "

Annotated activities:
1. activity of Ube2i [PMID 25448527]
   part of: modulation of chemical synaptic transmission (occurs in Schaffer collateral - CA1 synapse) [PMID 25448527]

Gene products: Ube2i